CNR1 (cannabinoid receptor 1 (brain))
Signalling relations curated in SPIKE. Organism: Homo sapiens.

Member of: Rhodopsin-alpha (family)